Organism: Mus musculus

Ligands in cell-cell communication lists:
1. Folic acid: listed by MEBOCOST; metabolite transporter; PMID 28284395
2. Thiamine: listed by MEBOCOST; metabolite transporter; PMID 28284395, 32498429

Receptor: Slc19a1
Protein name: Reduced folate transporter